# Thrombin-like enzyme elegaxobin-2 (UniProt P84787, HMDBP12150); also called SVTLE, Elegaxobin II, Fibrinogen-clotting enzyme, Snake venom serine protease, SVSP

Organism: Protobothrops elegans
EC: 3.4.21.-
Specific function: Thrombin-like snake venom serine protease that clots rabbit fibrinogen. Only the beta chain of fibrinogen (FGB) is cleaved, releasing fibrinopeptide B. Human and bovine fibrinogen are unaffected. Also cleaves Met-Lys and Arg-Ser bonds in heat-denatured bovine plasma kininogen to release Lys-bradykinin.
Domains: Trypsin (PF00089)

## Associated metabolites
Fibrinopeptide B; Fibrinopeptide B, human

## Gene Ontology
Biological process: regulation of blood pressure; envenomation resulting in fibrinogenolysis in other organism; envenomation resulting in negative regulation of blood coagulation in other organism
Cellular component: extracellular region
Molecular function: toxin activity; serine-type endopeptidase activity

## References
PMID 15500847, PMID 12676434